MNXR119381: reaction in the MetaNetX namespace

Reaction: ent-cassa-12,15-diene (MNXM1107104) + a reduced flavin (MNXM728238) + O2 (MNXM735438) = ent-cassa-12,15-dien-2beta-ol (MNXM147757) + an oxidized flavin (MNXM729100) + H2O (WATER)
Not balanced or not checked.
Compounds:
- ent-cassa-12,15-diene (MNXM1107104; chebi:50060), C20H32, charge 0, SMILES C=CC1=CC[C@@H]2[C@H](CC[C@@H]3C(C)(C)CCC[C@@]23C)[C@@H]1C
- a reduced flavin (MNXM728238; chebi:62787), C12H11N4O2*, charge 0, SMILES [*]N1C2=CC(C)=C(C)C=C2NC2=C1NC(=O)NC2=O
- O2 (MNXM735438; chebi:15379), O2, charge 0, SMILES O=O
- ent-cassa-12,15-dien-2beta-ol (MNXM147757; chebi:138967), C20H32O, charge 0, SMILES C=CC1=CC[C@@H]2[C@H](CC[C@@H]3C(C)(C)C[C@H](O)C[C@@]23C)[C@@H]1C
- an oxidized flavin (MNXM729100; chebi:60531), C12H8N4O2*, charge -1, SMILES [*]N1C2=CC(C)=C(C)C=C2N=C2C(=O)[N-]C(=O)N=C21
- H2O (WATER; mnx:WATER), H2O, charge 0, SMILES [H]O[H]

The same reaction in each source database:
- MetaCyc RXN-15462: ent-cassa-12,15-diene + a reduced [NADPH-hemoprotein reductase] + dioxygen => ent-cassa-12,15-dien-2beta-ol + an oxidized [NADPH-hemoprotein reductase] + H2O
